Organism: Homo sapiens
Source: CORUM
Cell line: in vitro
Purification: affinity chromatography technology; molecular sieving
Reference: PMID 15031283

Subunits (1):
- COMT (catechol-O-methyltransferase): Catechol O-methyltransferase; 2 copies

Complex: COMT homodimer
Catechol O-methyltransferase (COMT, EC 2.1.1.6) catalyzes the transfer of a methyl group from S-adenosylmethionine (SAM) to various catechol substrates including catecholamine neurotransmitters and catechol estrogens.
Synonyms: Catechol-O-methyltransferase (soluble) complex
Functions: methylation; catecholamine catabolic process
Drugs: Using enzyme activity assays, it was shown that opicapone inhibits the activity of the COMT complex (PMID: 24847974). Using enzyme activity assays, it was shown that tolcapone and entacapone inhibit the activity of the COMT complex (PMID: 7703232).
